5'-hydroxy-rot-2'-enonate (cpd25725) in ModelSEED biochemistry

formula C23H24O7, charge 0, mass 412.0; SMILES COc1cc2c(cc1OC)[C@@H]1C(=O)c3ccc(O)c(C/C=C(/C)CO)c3O[C@@H]1CO2; InChIKey STQIAJVGXVCTSD-UKQHVQKXSA-N

Synonyms: 5'-hydroxy-rot-2'-enonic acid

MetaCyc CPD-9536

Formed in:
- rot-2'-enonate => 5'-hydroxy-rot-2'-enonate (rxn25337)
Consumed in:
- 5'-hydroxy-rot-2'-enonate => 2 H+ + 3'-hydroxyrotenone (rxn25341)
- H+ + Acceptor + 5'-hydroxy-rot-2'-enonate <=> 3'-hydroxyrotenone + Donor-H2 (rxn41601)